A biosynthetic gene cluster
Organism: Streptomyces sp. MP131-18 (NCBI taxon 1857892)
Biosynthetic class: PKS
Locus: LZNS01000001.1, positions 413230-431538
Annotation: completeness unknown, quality questionable.

Genes, in cluster order
- STBA_03870 (ONK09686.1; 748 aa, - strand): Regulatory protein AfsR. predicted role: regulatory
- STBA_03880 (ONK09687.1; 174 aa, - strand): putative protein-S-isoprenylcysteine methyltransferase. predicted role: biosynthetic, additional
- STBA_03890 (ONK09688.1; 350 aa, - strand): Alpha-pyrone synthesis polyketide synthase-like Pks11. predicted role: biosynthetic; domains Chal_sti_synt_N, Chal_sti_synt_C; EC 2.3.1.-
- STBA_03900 (ONK09689.1; 2577 aa, + strand): Beta-ketoacyl-acyl-carrier-protein synthase I. predicted role: biosynthetic; domain order CAL_domain - ACP - PKS_KS(Modular-KS) - PKS_AT - PKS_DH - PKS_KR - PKS_PP - Thioesterase; EC 2.3.1.41
- STBA_03920 (ONK09690.1; 490 aa, + strand): tricarballylate dehydrogenase. predicted role: biosynthetic, additional; domains Trp_halogenase
- STBA_03930 (ONK09691.1; 157 aa, + strand): alkylhydroperoxidase AhpD family core domain protein
- STBA_03940 (ONK09692.1; 580 aa, - strand): FAD-linked oxidoreductase
- STBA_03950 (ONK09693.1; 305 aa, + strand): Nodulation protein NolA. predicted role: regulatory
- STBA_03960 (ONK09694.1; 354 aa, + strand): D-arabitol-phosphate dehydrogenase. predicted role: biosynthetic, additional; domain order PKS_ER; EC 1.1.1.301

References: PMID 28186197

This cluster makes lagunapyrone A, lagunapyrone B, lagunapyrone C (MIBiG BGC0001647).

Compounds
- lagunapyrone A: C32H48O5, 512.3502 Da; SMILES C\C=C(/C)[C@@H](O)[C@H](C)[C@H](O)C\C=C(/C)\C=C(/C)C\C(C)=C\C\C=C(/C)[C@@H](O)[C@@H](C)C1=CC=C(C)C(=O)O1; database ids npatlas:NPA019357
- lagunapyrone B: C34H52O5, 540.3815 Da; SMILES CCCC1=CC=C(OC1=O)[C@H](C)[C@H](O)C(\C)=C\C\C=C(/C)C\C(C)=C\C(\C)=C\C[C@@H](O)[C@@H](C)[C@H](O)C(\C)=C\C; database ids npatlas:NPA03983
- lagunapyrone C: C35H54O5, 554.3971 Da; SMILES CCCCC1=CC=C(OC1=O)[C@H](C)[C@H](O)C(\C)=C\C\C=C(/C)C\C(C)=C\C(\C)=C\C[C@@H](O)[C@@H](C)[C@H](O)C(\C)=C\C; database ids npatlas:NPA015839